Pathway figure: Hypothesized mechanisms of mammalian target of rapamycin (mTOR) inhibitor action in proximal tubular epithelial cells
Paper: Role of mTOR Inhibitors in Kidney Disease. Moto Kajiwara, et al. Int J Mol Sci. 2016 Jun;17(6):975. PMC4926507, Figure 4
Candidate Homo sapiens genes, from OCR of the figure and alias matching: MTOR, PRKAA2, PRKAB2, PRKAG1, PRKAG3, PRKAA1, PRKAB1, ULK1, PRKAG2

Caption: Hypothesized mechanisms of mammalian target of rapamycin (mTOR) inhibitor action in proximal tubular epithelial cells. Rprinted from []. Copyright 2012 with permission from Elsevier. (A) during the recovery phase of nephrotoxicant-induced tubular injury, the mTOR pathway in proximal tubular cells is activated to promote cell proliferation; (B) everolimus treatment exerts antiproliferative effects by blocking cell survival pathways. The quantification of urinary LC3 protein could be beneficial in predicting outcomes of treatment with mTOR inhibitors [].
